kainate biosynthesis (MetaCyc pathway; reactions matched in BKMS-react)

-  (EC 2.5.1): prenyl diphosphate + L-glutamate = prekainate + diphosphate
   note: |FRAME: MG+2| was found to be a required cofactor to form |FRAME: CPD-22469| from |FRAME: GLT| and |FRAME: CPD-4211| |CITS: [30995339]|.; natural substrates
   ids: MetaCyc RXN-20850
-  (EC 1.14.11): prekainate + 2-oxoglutarate + dioxygen = kainate + succinate + CO2 + H2O
   note: |FRAME: CPD-22470 "Kainate"| and |FRAME: CPD-22472| are both formed from |FRAME: CPD-22469|. The production of |FRAME: CPD-22470| has been observed in multiple species of |FRAME: TAX-2763 red algae|. The ratio of |FRAME: CPD-22470| to |FRAME: CPD-22472| varies from species to species |CITS: [30995339]|.; natural substrates
   ids: MetaCyc RXN-20851
-  (EC 1.14.11): prekainate + 2-oxoglutarate + dioxygen + H+ = kainate lactone + succinate + H2O + CO2
   note: |FRAME: CPD-22470 "Kainate"| and |FRAME: CPD-22472| are both formed from |FRAME: CPD-22469|. The production of |FRAME: CPD-22470| has been observed in multiple species of |FRAME: TAX-2763 red algae|. The ratio of |FRAME: CPD-22470| to |FRAME: CPD-22472| varies from species to species |CITS: [30995339]|.; natural substrates
   ids: MetaCyc RXN-20852
Gene names in square brackets are Swiss-Prot proteins with that EC number.